Automatic matches of the figure's words to Homo sapiens gene names (unchecked): IL16, JAK2, SOCS3, STAT3
Automatic matches of the figure's words to Mus musculus gene names (unchecked): Il16, Jak2, Socs3, Stat3, Myc

Caption: Schematic representation of the proposed pathway by which deficiency of FXR activates the STAT3 signaling pathway in the liver. FXR deficiency results in an increase in BA levels, which leads to inflammation and increased IL-β expression followed by subsequent increase in IL-6 levels in the liver of FXR−/− mice. The increase in IL-6 leads to JAK2 phosphorylation through glycoprotein 130 (GP130), which further activates STAT3 by Tyr705 and Ser727 phosphorylation. Upon phosphorylation, STAT3 molecules form homodimers and translocate to the nucleus where they induce activation of downstream target genes involved in liver carcinogenesis, including SOCS3, c-Myc, Survivin, and p21. Furthermore, SOCS3, which is the feedback inhibitor of the JAK2/STAT3 pathway, is a direct FXR target gene. Therefore, the abrogation of SOCS3 feedback inhibition further contributes to the activation of the JAK2/STAT3 pathway in livers of FXR−/− mice.
Paper: Mechanisms of STAT3 activation in the liver of FXR knockout mice. Guodong Li, et al. Am J Physiol Gastrointest Liver Physiol. 2013 Dec 1;305(11):G829-G837. PMC3882431, F6
Pathway figure: Schematic representation of the proposed pathway by which deficiency of FXR activates the STAT3 signaling pathway in the liver
